# ApoB signalling
Organism: Homo sapiens
Source: CellChatDB v2

Ligand -> receptor pairs (+ joins subunits):
APOB -> APOBR (cell-cell contact)
APOB -> TREM2+TYROBP (cell-cell contact; PMID 27477016)

Ligand-side genes: APOB (Apolipoprotein B-100)
Receptor genes: APOBR (Apolipoprotein B receptor); TREM2 (Triggering receptor expressed on myeloid cells 2); TYROBP (TYRO protein tyrosine kinase-binding protein)